MNXR204458: reaction in the MetaNetX namespace

Reaction: diphosphate (MNXM11) + 4-coumaroyl-CoA (MNXM1363815) + AMP (MNXM728294) = (E)-4-coumarate (MNXM1370019) + ATP (MNXM3) + CoA (MNXM727276)
Mass and charge balanced.
Compounds:
- diphosphate (MNXM11; chebi:33019), HO7P2, charge -3, SMILES [H]OP(=O)([O-])OP(=O)([O-])[O-]
- 4-coumaroyl-CoA (MNXM1363815; chebi:57355), C30H38N7O18P3S, charge -4, SMILES CC(C)(COP(=O)([O-])OP(=O)([O-])OC[C@H]1O[C@@H](N2C=NC3=C2N=CN=C3N)[C@H](O)[C@@H]1OP(=O)([O-])[O-])[C@@H](O)C(=O)NCCC(=O)NCCSC(=O)C=CC1=CC=C(O)C=C1
- AMP (MNXM728294; chebi:456215), C10H12N5O7P, charge -2, SMILES NC1=NC=NC2=C1N=CN2[C@@H]1O[C@H](COP(=O)([O-])[O-])[C@@H](O)[C@H]1O
- (E)-4-coumarate (MNXM1370019; chebi:12876), C9H7O3, charge -1, SMILES O=C([O-])/C=C/C1=CC=C(O)C=C1
- ATP (MNXM3; chebi:30616), C10H12N5O13P3, charge -4, SMILES NC1=NC=NC2=C1N=CN2[C@@H]1O[C@H](COP(=O)([O-])OP(=O)([O-])OP(=O)([O-])[O-])[C@@H](O)[C@H]1O
- CoA (MNXM727276; chebi:57287), C21H32N7O16P3S, charge -4, SMILES CC(C)(COP(=O)([O-])OP(=O)([O-])OC[C@H]1O[C@@H](N2C=NC3=C2N=CN=C3N)[C@H](O)[C@@H]1OP(=O)([O-])[O-])[C@@H](O)C(=O)NCCC(=O)NCCS

The same reaction in each source database:
- VMH COUCOAFm: Coenzyme A + ATP + trans-4-coumarate => 4-coumaroyl-CoA(4-) + AMP + Diphosphate
- VMH HMR_6784: ATP + Coenzyme A + trans-4-coumarate => AMP + Diphosphate + 4-coumaroyl-CoA(4-)
